MNXR165117: reaction in the MetaNetX namespace

Reaction: 3 a reduced flavin (MNXM728238) + 3 O2 (MNXM735438) + N-geranyl-L-glutamate (MNXM819527) = 3 an oxidized flavin (MNXM729100) + N-(7'-carboxy-7'-demethylgeranyl)-L-glutamate (MNXM819528) + 4 H2O (WATER)
Not balanced or not checked.
EC numbers: 1.14.14

The same reaction in each source database:
- MetaCyc RXN-20870: N-geranyl-L-glutamate + 3 dioxygen + 3 a reduced [NADPH-hemoprotein reductase] => N-(7'-carboxy-7'-demethylgeranyl)-L-glutamate + 3 an oxidized [NADPH-hemoprotein reductase] + 4 H2O + H+
